EC 5.1.1.22: 4-hydroxyproline betaine 2-epimerase

Class: Isomerases (EC 5.-.-.-) > Racemases and epimerases (EC 5.1.-.-) > Acting on amino acids and derivatives (EC 5.1.1.-)
Reaction catalysed:
- trans-4-hydroxy-L-proline betaine = cis-4-hydroxy-D-proline betaine
- L-proline betaine = D-proline betaine
Rhea reactions: trans-4-hydroxy-L-proline betaine = cis-4-hydroxy-D-proline betaine (RHEA:47544); L-proline betaine = D-proline betaine (RHEA:51884)
Comments:
- The enzyme, characterized from the bacteria Pelagibaca bermudensis and Paracoccus denitrificans, specifically catalyzes racemization of trans-4-hydroxy-L-proline betaine and L-proline betaine at the C-2 position.
Cofactors recorded on its proteins: Mg(2+) (2)

Swiss-Prot proteins (2 in 2 organisms):
- Paracoccus denitrificans (strain Pd 1222): hpbD (A1B198)
- Salipiger bermudensis (strain DSM 26914 / JCM 13377 / KCTC 12554 / HTCC2601) (Pelagibaca bermudensis): hpbD (Q0FPQ4)
